hsa-miR-6818-5p
Mus musculus, miRTarBase

Content: experimentally tested microRNA to target interactions; genes are those of the organism named

Weak evidence from HITS-CLIP聽, PMID 24038734 (6):
- Runx1t1 (RUNX1 translocation partner 1)
- Fhl2 (four and a half LIM domains 2)
- Cd93 (CD93 antigen)
- Mitf (melanogenesis associated transcription factor)
- Hps3 (HPS3, biogenesis of lysosomal organelles complex 2 subunit 1)
- Synpo (synaptopodin)
